Organism: Methylobacterium nodulans (strain LMG 21967 / CNCM I-2342 / ORS 2060)

Sub-pathway: CoA from (R)-pantothenate
Step 4 of 5: Phosphopantetheine adenylyltransferase, gene coaD (Mnod_5193), UniProt B8IK26, EC 2.7.7.3
  (R)-4'-phosphopantetheine + ATP + H(+) = 3'-dephospho-CoA + diphosphate [RHEA:19801]
  Cofactors: Mg(2+)
  Location: Cytoplasm
  Evidence for the pathway: by sequence model

Pathway: coenzyme A biosynthesis (cofactor biosynthesis) in Methylobacterium nodulans (strain LMG 21967 / CNCM I-2342 / ORS 2060).
